CMP-3-deoxy-D-manno-octulosonate biosynthesis in Thioalkalivibrio sulfidiphilus (strain HL-EbGR7)

Class: Nucleotide-sugar biosynthesis

Sub-pathway: CMP-3-deoxy-D-manno-octulosonate from 3-deoxy-D-manno-octulosonate and CTP
Step 1 of 1: 3-deoxy-manno-octulosonate cytidylyltransferase, gene kdsB (Tgr7_1375), UniProt B8GR40, EC 2.7.7.38
  3-deoxy-alpha-D-manno-oct-2-ulosonate + CTP = CMP-3-deoxy-beta-D-manno-octulosonate + diphosphate [RHEA:23448]
  Location: Cytoplasm
  Function: Activates KDO (a required 8-carbon sugar) for incorporation into bacterial lipopolysaccharide in Gram-negative bacteria.
  Evidence for the pathway: by sequence model
